pol zeta contains POL31, POL32, REV3 and REV7
GO-CAM causal activity model. Organism: Saccharomyces cerevisiae S288C.

Activities:
1. RNA-directed DNA polymerase activity, enabled by CPX-1091 [PMID 39454951]
Other statements:
- POL31
- POL31 (part of zeta DNA polymerase complex) [PMID 22711820]
- POL32
- POL32 (part of zeta DNA polymerase complex) [PMID 22711820]
- REV3
- REV3 (part of zeta DNA polymerase complex) [PMID 22711820]
- REV7
- REV7 (part of zeta DNA polymerase complex) [PMID 22711820]
- zeta DNA polymerase complex

Gene products: CPX-1091, POL31, POL32, REV3, REV7